An enzyme

## Reaction
* L-seryl-tRNASec + selenophosphate = L-selenocysteinyl-tRNASec + phosphate

## Reactions in KEGG
* L-Seryl-tRNA(Sec) + Selenophosphoric acid <=> L-Selenocysteinyl-tRNA(Sec) + Orthophosphate (R08219)

## Substrates
* L-seryl-tRNA(Sec); selenophosphate

## Products
* L-selenocysteinyl-tRNA(Sec); phosphate

## Pathways
* Selenocompound metabolism (map00450)
* Aminoacyl-tRNA biosynthesis (map00970)
* Metabolic pathways (map01100)

This enzyme is L-seryl-tRNASec selenium transferase.
EC 2.9.1.1
Class: Transferases > Transferring selenium-containing groups > Selenotransferases
Systematic name: selenophosphate:L-seryl-tRNASec selenium transferase
Also called: L-selenocysteinyl-tRNASel synthase; L-selenocysteinyl-tRNASec synthase selenocysteine synthase; cysteinyl-tRNASec-selenium transferase; cysteinyl-tRNASec-selenium transferase

## Comment
* A pyridoxal 5'-phosphate enzyme identified in Escherichia coli. Recognises specifically tRNASec-species. Binding of tRNASec also occurs in the absence of the seryl group. 2-Aminoacryloyl-tRNA, bound to the enzyme as an imine with the pyridoxal phosphate, is an intermediate in the reaction. Since the selenium atom replaces oxygen in serine, the product may also be referred to as L-selenoseryl-tRNASec. The symbol Sel has also been used for selenocysteine but Sec is preferred.

## Orthologs
* L-seryl-tRNA(Ser) seleniumtransferase (selA, K01042): E. coli selA

## History
* EC 2.9.1.1 created 1999

## References
* Forchhammer K and Bock A. Selenocysteine synthase from Escherichia coli. Analysis of the reaction sequence. J Biol Chem 266:6324-8 (1991) PMID:2007585
